Text mining of the figure suggests these Homo sapiens genes: CD44, LGR5, CD24, EPCAM, STAT3, MTOR, CTNNB1, NANOG, SOX2, SMO

Caption: Biomarker proteins and regulators in pathways in CR-CSCs
Paper: Colorectal Cancer Stem Cells and Targeted Agents. Haobin Zhao, et al. Pharmaceutics. 2023 Dec;15(12). PMC10748092, F2
Pathway figure: Colorectal Cancer Stem Cells and Targeted Agents
